BUB1 (SGD:S000003420)
GO-CAM causal activity model. Organism: Saccharomyces cerevisiae S288C.

Annotated activities:
- BUB1 acts in macroautophagy [PMID 19793921]
- BUB1 acts in sister chromatid biorientation [PMID 18081426]
- BUB1 acts in protein localization to kinetochore (input SGO1) [PMID 16357219]
- BUB1 acts in protein localization to kinetochore (input MAD1) [PMID 24402315]
- BUB1 acts in mitotic spindle assembly checkpoint signaling [PMID 1651171]
- BUB1 acts in obsolete centromere complex assembly [PMID 22365852]
- BUB1 has protein binding; input SKP1 [PMID 12769845]
- BUB1 has protein kinase activity [PMID 7969164]
Other statements:
- BUB1 (located in condensed chromosome, centromeric region) [PMID 16541024]
- BUB1 (located in kinetochore) [PMID 24402315]
- BUB1 (located in nucleus) [PMID 7969164]